Control of the TRAF6 signalosome by miR-146a
Role of microRNA-146a in normal and malignant hematopoietic stem cell function. Jimmy L. Zhao, et al. Front Genet. 2014;5:219. PMC4087671, FIGURE 1

Control of the TRAF6 signalosome by miR-146a. Activated Toll-like receptor (TLR) or lnterleukin-1 receptor (IL1R) results in the recruitment of MyD88 and IRAK4, which activates the serine/threonine kinase, IRAKI, through IRAK4-dependent phosphorylation (dashed line). IRAKI associates with an E3 ubiquitin ligase, TRAF6, which mediates the activation of the IKK complex through K63-linked polyubiquitin chains, resulting in NF-κB transcription factor activation. TRAF6 also regulates other proteins (as indicated by grey box) that may also contribute to immune signaling and malignancies. miR-146a suppresses IRAKI and TRAF6 protein expression through direct binding at 3′UTR sites within IRAKI and TRAF6 mRNAs. Reduced expression and/or deletion of miR-146a results in derepression of IRAKI and TRAF6 protein, and increased downstream pathway activation resulting in reduced HSC fitness, increased inflammatory cytokine expression, and altered myeloid differentiation. miR-146a also represses STAT1 and CXCR4 in hematopoietic cells, which may also contribute to the HSC defects following deletion of miR-146a.

Candidate Homo sapiens genes, from OCR of the figure and alias matching: MYD88, IRAK4, IRAK1, TRAF6, STAT1, CXCR4
